Organism: Bacillus subtilis subsp. subtilis str. 168
Source: Abasy Atlas

Activated targets (3):
- sacA (BSU38040), sucrose-6-phosphate hydrolase: weak evidence
- ywdA (BSU38030), hypothetical protein: weak evidence
- sacP (BSU38050), PTS system sucrose-specific EIIBC component: weak evidence

Regulon: sacT regulon
Regulator gene: BSU38070, transcriptional antiterminator of sacAP expression
